Relations of Homo sapiens APOBEC3B in PhosphoSitePlus, through Pathway Commons

APOBEC3B has its phosphorylation controlled by PRKACA [PMID 31165764].